Bmp3 (MGI:MGI:88179)
GO-CAM causal activity model. Organism: Mus musculus.

Annotated activities:
- Bmp3 has BMP receptor binding [PMID 7811286]
- Bmp3 acts causally upstream of or within positive regulation of transcription by RNA polymerase II (input Fos) [PMID 1468569]